Organism: Gallus gallus (Chicken)

Sub-pathway: farnesyl diphosphate from geranyl diphosphate and isopentenyl diphosphate
Step 1 of 1: Farnesyl pyrophosphate synthase, gene FDPS, UniProt P08836, EC 2.5.1.10, 2.5.1.1
  isopentenyl diphosphate + dimethylallyl diphosphate = (2E)-geranyl diphosphate + diphosphate [RHEA:22408]
  isopentenyl diphosphate + (2E)-geranyl diphosphate = (2E,6E)-farnesyl diphosphate + diphosphate [RHEA:19361]
  Cofactors: Mg(2+)
  Location: Cytoplasm
  Function: Catalyzes the sequential condensation of isopentenyl pyrophosphate with the allylic pyrophosphates, dimethylallyl pyrophosphate, and then with the resultant geranylpyrophosphate to the ultimate product farnesyl pyrophosphate.

Pathway: farnesyl diphosphate biosynthesis (isoprenoid biosynthesis) in Gallus gallus (Chicken).
